A compound

[Properties]
Formula: C12H12BrN3S2
Exact mass: 340.9656
Mol weight: 342.2778

The compound described above: Thiadiazolidinethione
KEGG compound C10977
Also called: 5-(4-Bromophenylimino)-3,4-tetramethylene-1,3,4-thiadiazolidine-2-thione

[Cross-references]
PubChem: 13160
ChEBI: 9528
NIKKAJI: J720.783B
